GMP biosynthesis in Methanococcus aeolicus (strain ATCC BAA-1280 / DSM 17508 / OCM 812 / Nankai-3)

Class: Purine metabolism

Sub-pathway: GMP from XMP (L-Gln route)
Step 1 of 1: GMP synthase [glutamine-hydrolyzing] subunit A, gene guaAA (Maeo_0869), UniProt A6UVC9, EC 6.3.5.2
  XMP + L-glutamine + ATP + H2O = GMP + L-glutamate + AMP + diphosphate + 2 H(+) [RHEA:11680]
  Evidence for the pathway: by sequence model
